Circular RNA regulates the onset and progression of cancer through the mitogen-activated protein kinase signaling pathway
Circular RNA regulates the onset and progression of cancer through the mitogen-activated protein kinase signaling pathway. Qun Lai, et al. Oncol Lett. 2021 Dec;22(6):817. PMC8503804, F2

Human cancer-associated circRNA molecules and the MAPK/ERK signaling pathway. The MAPK/ERK signaling pathway plays a critical role in the progression of human cancer. circRNA molecules associated with MAPK/ERK signaling adsorb miR targets by sponging them, inhibiting their effects on target genes and regulating them. This, in turn, activates or inhibits MAPK/ERK signaling and regulates the growth, metastasis and apoptosis of cancer cells. circRNA, circular RNA; miR, microRNA.

Possible Homo sapiens genes, matched automatically to the figure's text: EGFR, RAF1, MYD88, VEGFA, HMGB3, SACK1A, MIR421, FGFR1, HNF1B
